50S ribosomal protein L14 (rplN, b3310, UniProt P0ADY3)

Organism: Escherichia coli K-12 MG1655
General function: translation
Specific function: This protein binds directly to 23S ribosomal RNA. In the E.coli 70S ribosome it has been modeled to make two contacts with the 16S rRNA of the 30S subunit, forming part of bridges B5 and B8, connecting the 2 subunits (PubMed:12809609). Although the protein undergoes significant rotation during the transition from an initiation to and EF-G bound state, the bridges remain stable. In the 3.5 A resolved structures L14 and L19 interact and together make contact with the 16S rRNA in bridges B5 and B8 (PubMed:16272117).Can also interact with RsfS, in this case bridge B8 probably cannot form, and the 30S and 50S ribosomal subunits do not associate, which represses translation.

Gene Ontology:
Function: cytosolic large ribosomal subunit; large ribosomal subunit rRNA binding; structural constituent of ribosome; translation